ATP2B1 (Homo sapiens): relations recorded in Recon X
Pathway Commons derived these pairs by rule from the database's reactions. Any PMIDs belong to those reactions, and may not test the pair.

ATP2B1 catalyses a step that follows the step catalysed by SLC24A2 [PMID 1309948, 2457808, 2844759, 5961668, 6218823, 7876199 and 60 more]; SLC24A3 [PMID 1309948, 2457808, 2844759, 5961668, 6218823, 7876199 and 60 more]; SLC8A2 [PMID 1309948, 1374913, 2457808, 2484986, 2844759, 5961668 and 57 more].
ATP2B1 catalyses a step that precedes the step catalysed by SLC24A2 [PMID 1309948, 2457808, 2844759, 5961668, 6218823, 7876199 and 60 more]; SLC24A3 [PMID 1309948, 2457808, 2844759, 5961668, 6218823, 7876199 and 60 more]; SLC8A2 [PMID 1309948, 1374913, 2457808, 2484986, 2844759, 5961668 and 57 more].
ATP2B1 controls transport of the chemical calcium(2+) [PMID 1309948, 2457808, 2844759, 5961668, 6218823, 7876199 and 53 more].